Nfkbia: innate immunity interactions
Curated in InnateDB. Organism: Mus musculus.

Nfat5 physically associates with Nfkbia promoter (physical association; Nfkbia DNA). chromatin immunoprecipitation assay, PMID 20685965
Rela physically associates with Nfkbia promoter (physical association; Nfkbia DNA). chromatin immunoprecipitation assay, PMID 20685965